Zephyramine
KEGG compound C12195

## Properties
  Formula: C17H21NO3
  Exact mass: 287.1521
  Mol weight: 287.3535

## Cross-references
  PubChem: 14341
  ChEBI: 32309
  NIKKAJI: J2.781.377A
